SynGO synapse annotation of Plcb1
Organism: Mus musculus
Type: Gene Ontology causal activity model
Rationale: The authors investigate the role of PLCs in long-term depression (LTD) in the visual cortex. They find that knockout of PLC-b1 abolishes LTD in this preparation (Figure 6A). This appears to be a postsynaptic effect, because postsynaptic superfusion with the PLC antagonist U73112 (U...2) also blocks LTD (Figure 6B). 24/11/2017 Pim - Since the authors investigate the site of action, I allow annotation to the postsynaptic process.. Experimental description: To directly test the involvement of PLC in LTD,we used slices prepared from mice lacking the b1 isoform of PLC (PLC b1).
Gene products: Plcb1

Annotated activities:
1. activity of Plcb1 [PMID 16339037]
   part of: postsynaptic modulation of chemical synaptic transmission (occurs in glutamatergic synapse (part of cerebral cortex)) [PMID 16339037]